# BHC complex

Organism: Homo sapiens

## Subunits
Lysine-specific histone demethylase 1A (KDM1A, UniProt O60341), EC 1.-.-.-. Histone demethylase that demethylates both 'Lys-4' (H3K4me) and 'Lys-9' (H3K9me) of histone H3, thereby acting as a coactivator or a corepressor, depending on the context. Acts by oxidizing the substrate by FAD to generate the corresponding imine that is subsequently hydrolyzed. Acts as a corepressor by mediating demethylation of H3K4me, a specific tag for epigenetic transcriptional activation. Demethylates both mono- (H3K4me1) and di-methylated (H3K4me2) H3K4me. May play a role in the repression of neuronal genes. Alone, it is unable to demethylate H3K4me on nucleosomes and requires the presence of RCOR1/CoREST to achieve such activity. Also acts as a coactivator of androgen receptor (ANDR)-dependent transcription, by being recruited to ANDR target genes and mediating demethylation of H3K9me, a specific tag for epigenetic transcriptional repression. The presence of PRKCB in ANDR-containing complexes, which mediates phosphorylation of 'Thr- 6' of histone H3 (H3T6ph), a specific tag that prevents demethylation H3K4me, prevents H3K4me demethylase activity of KDM1A. Demethylates di-methylated 'Lys-370' of p53/TP53 which prevents interaction of p53/TP53 with TP53BP1 and represses p53/TP53-mediated transcriptional activation. Demethylates and stabilizes the DNA methylase DNMT1. Required for gastrulation during embryogenesis
Histone deacetylase 1 (HDAC1, UniProt Q13547), EC 3.5.1.98. Responsible for the deacetylation of lysine residues on the N-terminal part of the core histones (H2A, H2B, H3 and H4). Histone deacetylation gives a tag for epigenetic repression and plays an important role in transcriptional regulation, cell cycle progression and developmental events. Histone deacetylases act via the formation of large multiprotein complexes. Deacetylates SP proteins, SP1 and SP3, and regulates their function. Component of the BRG1-RB1-HDAC1 complex, which negatively regulates the CREST-mediated transcription in resting neurons. Upon calcium stimulation, HDAC1 is released from the complex and CREBBP is recruited, which facilitates transcriptional activation. Deacetylates TSHZ3 and regulates its transcriptional repressor activity. Deacetylates 'Lys-310' in RELA and thereby inhibits the transcriptional activity of NF-kappa-B. Deacetylates NR1D2 and abrogates the effect of KAT5-mediated relieving of NR1D2 transcription repression activity. Component of a RCOR/GFI/KDM1A/HDAC complex that suppresses, via histone deacetylase (HDAC) recruitment, a number of genes implicated in multilineage blood cell development. Involved in CIART-mediated transcriptional repression of the circadian transcriptional activator: CLOCK-ARNTL/BMAL1 heterodimer. Required for the transcriptional repression of circadian target genes, such as PER1, mediated by the large PER complex or CRY1 through histone deacetylation.
Histone deacetylase 2 (HDAC2, UniProt Q92769), EC 3.5.1.98. Forms transcriptional repressor complexes by associating with MAD, SIN3, YY1 and N-COR. Interacts in the late S-phase of DNA-replication with DNMT1 in the other transcriptional repressor complex composed of DNMT1, DMAP1, PCNA, CAF1. Deacetylates TSHZ3 and regulates its transcriptional repressor activity
SWI/SNF-related matrix-associated actin-dependent regulator of chromatin subfamily E member 1-related (HMG20B, UniProt Q9P0W2). Required for correct progression through G2 phase of the cell cycle and entry into mitosis. Required for RCOR1/CoREST mediated repression of neuronal specific gene promoters.
PHD finger protein 21A (PHF21A, UniProt Q96BD5). Component of the BHC complex, a corepressor complex that represses transcription of neuron-specific genes in non-neuronal cells. The BHC complex is recruited at RE1/NRSE sites by REST and acts by deacetylating and demethylating specific sites on histones, thereby acting as a chromatin modifier. In the BHC complex, it may act as a scaffold. Inhibits KDM1A-mediated demethylation of 'Lys-4' of histone H3 in vitro, suggesting a role in demethylation regulation.
REST corepressor 1 (RCOR1, UniProt Q9UKL0). Essential component of the BHC complex, a corepressor complex that represses transcription of neuron-specific genes in non-neuronal cells. The BHC complex is recruited at RE1/NRSE sites by REST and acts by deacetylating and demethylating specific sites on histones, thereby acting as a chromatin modifier. In the BHC complex, it serves as a molecular beacon for the recruitment of molecular machinery, including MeCP2 and SUV39H1, that imposes silencing across a chromosomal interval. Plays a central role in demethylation of Lys-4 of histone H3 by promoting demethylase activity of KDM1A on core histones and nucleosomal substrates. It also protects KDM1A from the proteasome. Component of a RCOR/GFI/KDM1A/HDAC complex that suppresses, via histone deacetylase (HDAC) recruitment, a number of genes implicated in multilineage blood cell development and controls hematopoietic differentiation.